Lipid storage via ATG2A-mediated diacylglycerol transfer to DGAT2 on lipid droplets (Human)
Organism: Homo sapiens
Type: Gene Ontology causal activity model
Curated with GO AI HUB. ATG2A transfers diacylglycerol (DAG) from the ER to lipid droplets at ER-lipid droplet contact sites; DAG made by LPIN1 in the ER is converted to triacylglycerol by DGAT2 on the lipid droplet, which requires ATG2A transfer activity for its lipid droplet localization (PMID:41249819).
Gene products: ATG2A, DGAT2, LPIN1

Activities:
1. phosphatidate phosphatase activity, enabled by LPIN1 [direct assay: PMID 20231281]
   1,2-diacyl-sn-glycerol 3-phosphate(2-) (located in endoplasmic reticulum membrane) => 1,2-diacyl-sn-glycerol (located in endoplasmic reticulum membrane) [PMID 20231281]
   occurs in: endoplasmic reticulum membrane [PMID 29765047]
   part of: triglyceride biosynthetic process [PMID 29765047]
2. diacylglycerol O-acyltransferase activity, enabled by DGAT2 [direct assay: PMID 11481335]
   1,2-diacyl-sn-glycerol (located in lipid droplet) => triacyl-sn-glycerol (located in lipid droplet) [PMID 11481335]
   occurs in: lipid droplet [PMID 41249819]
   part of: triglyceride biosynthetic process [PMID 11481335]
3. diacylglyceride transfer activity, enabled by ATG2A [direct assay: PMID 41249819]
   1,2-diacyl-sn-glycerol (located in endoplasmic reticulum membrane) => 1,2-diacyl-sn-glycerol (located in lipid droplet) [PMID 41249819]
   occurs in: endoplasmic reticulum membrane-lipid droplet contact site [PMID 41249819]
   part of: lipid storage [PMID 41249819]